RHEA:13865: chitobiosyldiphosphodolichol beta-mannosyltransferase

Enzyme classification: EC 2.4.1.142, chitobiosyldiphosphodolichol beta-mannosyltransferase
Equation: an N,N'-diacetylchitobiosyl-diphospho-di-trans,poly-cis-dolichol + GDP-alpha-D-mannose = a beta-D-Man-(1->4)-beta-D-GlcNAc-(1->4)-alpha-D-GlcNAc-diphospho-di-trans,poly-cis-dolichol + GDP + H(+)
Left side:
- an N,N'-diacetylchitobiosyl-diphospho-di-trans,poly-cis-dolichol: POLYMER:19510; formula C36H62N2O17P2(C5H8)n-1, charge (-2)(0)n-1; polymer of CHEBI:57269
- GDP-alpha-D-mannose [GDP-α-D-mannose(2−)]: CHEBI:57527; formula C16H23N5O16P2, charge -2; SMILES Nc1nc2c(ncn2[C@@H]2O[C@H](COP(=O)([O-])OP(=O)([O-])O[C@H]3O[C@H](CO)[C@@H](O)[C@H](O)[C@@H]3O)[C@@H](O)[C@H]2O)c(=O)[nH]1
Right side:
- a beta-D-Man-(1->4)-beta-D-GlcNAc-(1->4)-alpha-D-GlcNAc-diphospho-di-trans,poly-cis-dolichol: POLYMER:19511; formula C42H72N2O22P2(C5H8)n-1, charge (-2)(0)n-1; polymer of CHEBI:58472
- GDP [GDP(3−)]: CHEBI:58189; formula C10H12N5O11P2, charge -3; SMILES Nc1nc2c(ncn2[C@@H]2O[C@H](COP(=O)([O-])OP(=O)([O-])[O-])[C@@H](O)[C@H]2O)c(=O)[nH]1
- H(+) [hydron]: CHEBI:15378; formula H, charge 1; SMILES [H+]
Status: approved, chemically balanced.
Gene Ontology function: GO:0004578 chitobiosyldiphosphodolichol beta-mannosyltransferase activity
Cross-references: MetaCyc 2.4.1.142-RXN; KEGG R04502

Enzymes curated in Swiss-Prot (13 proteins, 13 organisms):
- Homo sapiens (Human): ALG1, Chitobiosyldiphosphodolichol beta-mannosyltransferase (Q9BT22; physiological direction left-to-right; experimental; PMID:14973778)
- Saccharomyces cerevisiae (strain ATCC 204508 / S288c) (Baker's yeast): ALG1, Chitobiosyldiphosphodolichol beta-mannosyltransferase (P16661; physiological direction left-to-right; experimental; PMID:15044395, PMID:29939232)
- Candida albicans (strain SC5314 / ATCC MYA-2876) (Yeast): ALG1, Chitobiosyldiphosphodolichol beta-mannosyltransferase (Q59Q79; physiological direction left-to-right; by similarity)
- Candida glabrata (strain ATCC 2001 / BCRC 20586 / JCM 3761 / NBRC 0622 / NRRL Y-65 / CBS 138) (Yeast) (Nakaseomyces glabratus): ALG1, Chitobiosyldiphosphodolichol beta-mannosyltransferase (Q6FLZ2; physiological direction left-to-right; by similarity)
- Debaryomyces hansenii (strain ATCC 36239 / CBS 767 / BCRC 21394 / JCM 1990 / NBRC 0083 / IGC 2968) (Yeast) (Torulaspora hansenii): ALG1, Chitobiosyldiphosphodolichol beta-mannosyltransferase (Q6BS98; physiological direction left-to-right; by similarity)
- Dictyostelium discoideum (Social amoeba): alg1, Chitobiosyldiphosphodolichol beta-mannosyltransferase (P90522; physiological direction left-to-right; by similarity)
- Eremothecium gossypii (strain ATCC 10895 / CBS 109.51 / FGSC 9923 / NRRL Y-1056) (Yeast) (Ashbya gossypii): ALG1, Chitobiosyldiphosphodolichol beta-mannosyltransferase (Q75BA5; physiological direction left-to-right; by similarity)
- Kluyveromyces lactis (strain ATCC 8585 / CBS 2359 / DSM 70799 / NBRC 1267 / NRRL Y-1140 / WM37) (Yeast) (Candida sphaerica): ALG1, Chitobiosyldiphosphodolichol beta-mannosyltransferase (Q6CVU2; physiological direction left-to-right; by similarity)
- Mus musculus (Mouse): Alg1, Chitobiosyldiphosphodolichol beta-mannosyltransferase (Q921Q3; physiological direction left-to-right; by similarity)
- Pongo abelii (Sumatran orangutan) (Pongo pygmaeus abelii): ALG1, Chitobiosyldiphosphodolichol beta-mannosyltransferase (Q5R7A2; physiological direction left-to-right; by similarity)
- Schizosaccharomyces pombe (strain 972 / ATCC 24843) (Fission yeast): alg1, Chitobiosyldiphosphodolichol beta-mannosyltransferase (O13933; physiological direction left-to-right; by similarity)
- Trichophyton mentagrophytes (strain ATCC MYA-4681 / CBS 112371) (Arthroderma benhamiae): ARB_01551, Chitobiosyldiphosphodolichol beta-mannosyltransferase (D4AZD1; by similarity)
- Yarrowia lipolytica (strain CLIB 122 / E 150) (Yeast) (Candida lipolytica): ALG1, Chitobiosyldiphosphodolichol beta-mannosyltransferase (Q6C3K2; physiological direction left-to-right; by similarity)

Literature: PMID:6215245
